TCA cycle in Helicobacter pylori 26695
Subsystem of iIT341, a genome-scale metabolic model of Helicobacter pylori 26695. It holds 10 reactions and 14 genes.

1. Fumarase (FUM), EC 4.2.1.2
   Fumarate + H2O <=> L-Malate  (cytosol)
   Genes: fumC [HP1325]

2. MDH4, EC 1.1.99.16
   L-Malate + Menaquinone 6 => Menaquinol 6 + Oxaloacetate  (cytosol)
   Genes: HP0086

3. FRD5, EC 1.3.99.1
   Fumarate + Menaquinol 6 <=> Menaquinone 6 + Succinate  (cytosol)
   Genes: HP0192 and frdB [HP0191] and HP0193

4. Citrate synthase (CS), EC 2.3.3.16, 2.3.3.1, 2.3.3.3
   Acetyl-CoA + H2O + Oxaloacetate => Citrate + CoA + H+  (cytosol)
   Genes: gltA [HP0026]

5. Aconitate hydratase (ACONT), EC 4.2.1.3
   Citrate <=> Isocitrate  (cytosol)
   Genes: HP0779

6. Isocitrate dehydrogenase (NADP) (ICDHyr), EC 1.1.1.42
   Isocitrate + NADP+ <=> 2-Oxoglutarate + CO2 + NADPH  (cytosol)
   Genes: HP0027

7. AKO
   2-Oxoglutarate + FAD + H2O => CO2 + FADH2 + Succinate  (cytosol)

8. 2-oxoglutarate synthase (rev) (OOR3r), EC 1.2.7.3
   2-Oxoglutarate + CoA + Oxidized ferredoxin + H+ => CO2 + Reduced ferredoxin + Succinyl-CoA  (cytosol)
   Genes: oorC [HP0591] and oorD [HP0588] and oorB [HP0590] and oorA [HP0589]

9. 3-oxoacid CoA-transferase (Succinyl-CoA: acetoacetate) (OCOAT1), EC 2.8.3.5
   Acetoacetate + Succinyl-CoA => Acetoacetyl-CoA + Succinate  (cytosol)
   Genes: HP0691 and HP0692

10. Malate synthase (MALS), EC 2.3.3.9
   Acetyl-CoA + Glyoxylate + H2O => CoA + H+ + L-Malate  (cytosol)

Genes: gltA, HP0779, HP0192, frdB, HP0193, fumC, HP0086, HP0027, HP0691, HP0692, oorC, oorD, oorB, oorA